CUBN (Homo sapiens): relations recorded in Comparative Toxicogenomics Database
Pathway Commons computed the links between genes from records about chemicals. Many just mean that two genes share a chemical or a treatment in the cited papers.

CUBN has its expression controlled by PPARA [PMID 19710929].
CUBN is affected by N-Nitrosopyrrolidine [PMID 32234424]; benzo[a]pyrene [PMID 27901495, 30157460]; bisphenol A [PMID 31601247]; entinostat [PMID 27188386]; fulvestrant [PMID 31601247]; ochratoxin A [PMID 29098329]; pirinixic acid [PMID 19710929]; sunitinib [PMID 31533062]; valproic acid [PMID 29154799, 29501571]; zoledronic acid [PMID 24714768].